MNXR205346: reaction in the MetaNetX namespace

Reaction: octadecanoyl-CoA (MNXM1104352) + CO2 (MNXM13) + CoA (MNXM727276) = malonyl-CoA (MNXM1106093) + hexadecanoyl-CoA (MNXM1106160)
Not balanced or not checked.
Compounds:
- octadecanoyl-CoA (MNXM1104352; chebi:57394), C39H66N7O17P3S, charge -4, SMILES CCCCCCCCCCCCCCCCCC(=O)SCCNC(=O)CCNC(=O)[C@H](O)C(C)(C)COP(=O)([O-])OP(=O)([O-])OC[C@H]1O[C@@H](N2C=NC3=C2N=CN=C3N)[C@H](O)[C@@H]1OP(=O)([O-])[O-]
- CO2 (MNXM13; chebi:16526), CO2, charge 0, SMILES O=C=O
- CoA (MNXM727276; chebi:57287), C21H32N7O16P3S, charge -4, SMILES CC(C)(COP(=O)([O-])OP(=O)([O-])OC[C@H]1O[C@@H](N2C=NC3=C2N=CN=C3N)[C@H](O)[C@@H]1OP(=O)([O-])[O-])[C@@H](O)C(=O)NCCC(=O)NCCS
- malonyl-CoA (MNXM1106093; chebi:57384), C24H33N7O19P3S, charge -5, SMILES CC(C)(COP(=O)([O-])OP(=O)([O-])OC[C@H]1O[C@@H](N2C=NC3=C2N=CN=C3N)[C@H](O)[C@@H]1OP(=O)([O-])[O-])[C@@H](O)C(=O)NCCC(=O)NCCSC(=O)CC(=O)[O-]
- hexadecanoyl-CoA (MNXM1106160; chebi:57379), C37H62N7O17P3S, charge -4, SMILES CCCCCCCCCCCCCCCC(=O)SCCNC(=O)CCNC(=O)[C@H](O)C(C)(C)COP(=O)([O-])OP(=O)([O-])OC[C@H]1O[C@@H](N2C=NC3=C2N=CN=C3N)[C@H](O)[C@@H]1OP(=O)([O-])[O-]

The same reaction in each source database:
- VMH HMR_2190: h + Palmitoyl-CoA (n-C16:0CoA) + Malonyl-CoA => Carbon dioxide + Coenzyme A + 3-Oxooctadecanoyl-CoA
- VMH RE0580L: h + Palmitoyl-CoA (n-C16:0CoA) + Malonyl-CoA => Coenzyme A + Carbon dioxide + 3-Oxooctadecanoyl-CoA
- VMH RE0580R: h + Palmitoyl-CoA (n-C16:0CoA) + Malonyl-CoA => Carbon dioxide + Coenzyme A + 3-Oxooctadecanoyl-CoA
